Protein: Sp1 (trans-acting transcription factor 1)
Organism: Mus musculus
Source: PhosphoSitePlus regulatory sites
Protein type: C2H2-type zinc finger protein; DNA-binding; Transcription factor
UniProt: O89090

Modified sites with a known effect (1):
- S493 O-GlcNAc: LAPMQGVsLGQTSSS | function: molecular association, regulation | process: transcription, inhibited | protein binding: Oct1 (disrupted) | other binding: DNA (disrupted) | note: inhibits the Sp1?Oct1 cooperative activation of the U2 snRNA promoter | PMID 19070619
